MNXR178777: TRANS-RXNAVI-26433.ce.brachyexp.CPD-9439_CPD-9439

Reaction: lambda-carratetraose (MNXM1106860) [side 1] = lambda-carratetraose (MNXM1106860) [side 2]
Mass and charge balanced. Transport between compartments.
Compounds:
- lambda-carratetraose (MNXM1106860; metacycM:CPD-9439), C24H36O39S6, charge -6, SMILES O=S(=O)([O-])OC[C@H]1O[C@H](O[C@H]2[C@@H](O)[C@@H](CO)O[C@@H](O[C@@H]3[C@H](O)[C@@H](OS(=O)(=O)[O-])C(O)O[C@@H]3COS(=O)(=O)[O-])[C@@H]2OS(=O)(=O)[O-])[C@H](OS(=O)(=O)[O-])[C@@H](O)[C@H]1O[C@@H]1O[C@H](CO)[C@H](O)[C@H](O)[C@H]1OS(=O)(=O)[O-]

The same reaction in each source database:
- ModelSEED rxn29445 (TRANS-RXNAVI-26433.ce.brachyexp.CPD-9439_CPD-9439): alpha-D-Galp2,6S2-(1->3)-beta-D-Galp2S-(1->4)-alpha-D-Galp2,6S2-(1->3)-D-Galp2S [outside] = alpha-D-Galp2,6S2-(1->3)-beta-D-Galp2S-(1->4)-alpha-D-Galp2,6S2-(1->3)-D-Galp2S [inside]
